Cytokine storm and its immunopathogenesis of DBV infection(A) DBV infection upregulates miR-146a/b in macrophages, promoting M2-like polarization via STAT pathway inhibition
Unraveling the complexities: A comprehensive review of severe fever with thrombocytopenia syndrome and its associated complications. Yumo Zhou, et al. iScience. 2026 Apr 17;29(4). PMC12995709, F3

Cytokine storm and its immunopathogenesis of DBV infection(A) DBV infection upregulates miR-146a/b in macrophages, promoting M2-like polarization via STAT pathway inhibition. Meanwhile, CD56dimCD16+ NK cells become hyperactivated, secreting IFN-γ and TNF-α during the acute phase, contributing to cytokine storm.(B) NSs bind to TPL-2/ABIN2, activating the MEK-ERK pathway and upregulating IL-10, which suppresses T cell function, promotes IL-6 release, and inhibits TGF-β production. NSs also activates the IKKβ-NF-κB axis, inducing pro-inflammatory cytokines (e.g., IL-1β and IL-6). Additionally, DBV-induced mitochondrial damage releases oxidized mtDNA, which activates the NLRP3 inflammasome and caspase-1, promoting IL-1β maturation and amplifying the inflammatory response.(C) DBV impairs CSR by invading germinal centers of B cell follicles, and causes T cell activation followed by depletion.(D) Excessive cytokines damage vascular endothelium, creating a positive feedback loop that drives SIRS, culminating in MOF involving the cardiovascular, neurological, respiratory, and hematologic systems

Candidate Homo sapiens genes, from OCR of the figure and alias matching: TNF, TBK1, BAX, NLRP3
